Bioactive LDH nanoplatforms for cancer therapy: Advances in modulating programmed cell death
Bioactive LDH nanoplatforms for cancer therapy: Advances in modulating programmed cell death. Li Wang, et al. Mater Today Bio. 2025 Oct;34(NA). PMC12320707, F1

LDH-based nanomaterials enhance cancer therapy through regulating various programmed cell death pathway, including apoptosis, autophagy regulation, and the induction of ferroptosis, cuproptosis, and pyroptosis

Text mining of the figure suggests these Homo sapiens genes: GPX4, FDX1, LIAS, DLAT, NLRP3
